NXPH3
Organism: Homo sapiens
Identifier: O95157
Protein name: Neurexophilin-3

Regulation collected from pathway and interaction resources:
AR (Androgen receptor) regulates transcription of NXPH3 [HTRIdb; PMID 20610535]
Binding partners, no direction known: ABL1 [DOMINO, SPIKE; PMID 17474147]; CRK [DOMINO, SPIKE; PMID 17474147]; GRB2 [DOMINO, SPIKE; PMID 17474147]; NCK1 [DOMINO, SPIKE; PMID 17474147]; SRC [DOMINO, SPIKE; PMID 17474147]

Intercellular roles and location: ecm, ligand, secreted